Impa1 (MGI:MGI:1933158)
Organism: Mus musculus
Type: Gene Ontology causal activity model

Annotated activities:
- Impa1 has inositol monophosphate 1-phosphatase activity [sequence orthology: PMID 11418250]
- Impa1 acts causally upstream of or within inositol metabolic process [author statement supported by traceable reference: PMID 11418250]
- Impa1 has protein homodimerization activity [sequence orthology: PMID 17068342]
Other statements:
- Impa1 (located in cytoplasm) [sequence orthology: PMID 17068342]